Disease: KID/HID syndrome
KEGG disease H00712
Category: Congenital malformation

Keratitis (and hystrix-like) ichthyosis deafness (KID/HID) syndrome is a rare congenital ectodermal dysplasia affecting the skin, hearing and vision. Cutaneous findings include red, thickened plaques with scaling that involve palms and soles. Sensorineural deafness or severe hearing impairment is often congenital. Corneal epithelium may be affected, manifesting as keratitis and photophobia. KID/HID syndrome is an autosomal dominant trait but most cases are sporadic. Recently, autosomal recessive KID syndrome (KIDAR) has been reported. KIDAR is caused by mutations in AP1B1.

Genes
(KIDAD/HID) GJB2 (gap junction protein beta 2)
(KIDAR) AP1B1 (adaptor related protein complex 1 subunit beta 1)

Networks
Lysosome biogenesis (nt06550)

Subgroups
Keratitis-ichthyosis-deafness syndrome, autosomal dominant (KIDAD)
Keratitis-ichthyosis-deafness syndrome, autosomal recessive (KIDAR)
Hystrix-like-ichthyosis-deafness syndrome (HID)

Classification
Human diseases in ICD-11 classification > 20 Developmental anomalies > Multiple developmental anomalies or syndromes > LD27  Syndromes with skin or mucosal anomalies as a major feature
Pathway-based classification of diseases > Cellular processes > nt06550  Lysosome biogenesis

Cross-references
ICD-11: LD27.2
MeSH: C536168 C566528 C537363
OMIM: 148210 602540 242150

References
Mazereeuw-Hautier J et al. Keratitis-ichthyosis-deafness syndrome: disease expression and spectrum of connexin 26 (GJB2) mutations in 14 patients. Br J Dermatol 156:1015-9 (2007) doi:10.1111/j.1365-2133.2007.07806.x
Caceres-Rios H et al. Keratitis, ichthyosis, and deafness (KID syndrome): review of the literature and proposal of a new terminology. Pediatr Dermatol 13:105-13 (1996) PMID:9122065
Langer K et al. Keratitis, ichthyosis and deafness (KID)-syndrome: report of three cases and a review of the literature. Br J Dermatol 122:689-97 (1990) PMID:2191710
Todt I et al. Neurotological and neuroanatomical changes in the connexin-26-related HID/KID syndrome. Audiol Neurootol 11:242-8 (2006) doi:10.1159/000093110
Alsaif HS et al. Homozygous Loss-of-Function Mutations in AP1B1, Encoding Beta-1 Subunit of Adaptor-Related Protein Complex 1, Cause MEDNIK-like Syndrome. Am J Hum Genet 105:1016-1022 (2019) doi:10.1016/j.ajhg.2019.09.020
